Ortholog: sigma-54 dependent transcriptional regulator, gfr operon transcriptional activator
KEGG ortholog K19505
Symbol: gfrR

## Functional classification
- KEGG Orthology (KO) > Brite Hierarchies > Protein families: genetic information processing > Transcription factors
- Transcription factors > Prokaryotic type > Helix-turn-helix > Other families

## Cross-references
- COG: COG1221 COG3933

## References
- Miller KA et al. A Mannose Family Phosphotransferase System Permease and Associated Enzymes Are Required for Utilization of Fructoselysine and Glucoselysine in Salmonella enterica Serovar Typhimurium. J Bacteriol 197:2831-9 (2015) PMID:26100043
